Curated chemical-gene interactions, Comparative Toxicogenomics Database
Organism: Rattus norvegicus

Interactions in context:
- CES2 protein results in increased hydrolysis of the compound (PMID 15794950)
- Dexamethasone promotes the reaction [CES2 protein results in increased hydrolysis of the compound] (PMID 15794950)

Effects on cell and tissue processes:
- the compound results in increased peptidyl-tyrosine modification, in Spinal Cord, Neurons (PMID 17184187)
- the compound results in decreased positive regulation of hydrogen peroxide biosynthetic process, in Spinal Cord (PMID 23452429)

Compound: Methylprednisolone Hemisuccinate (MeSH D008776)
